Relations of Homo sapiens MCUR1 in Comparative Toxicogenomics Database, through Pathway Commons

MCUR1 is affected by 2-methylcholine [PMID 21179406]; Lactic Acid [PMID 30851411]; aflatoxin B1 [PMID 27153756]; all-trans-retinoic acid [PMID 33167477]; bisphenol A [PMID 22576693, 25594700]; carbamazepine [PMID 25979313]; copper(II) sulfate [PMID 19549813]; cyclosporin A [PMID 20106945, 25562108, 27989131]; deguelin [PMID 33512557]; isotretinoin [PMID 20436886]; rotenone [PMID 33512557]; valproic acid [PMID 25979313]; zoledronic acid [PMID 24714768].